# BRCA1-BRCA2-PALB2 complex

Organism: Homo sapiens
Source: CORUM
Cell line: HEK 293 T cells
Purification: coimmunoprecipitation; molecular sieving
Reference: PMID 19369211

The BRCA1-BRCA2-PALB2 complex is important for the maintenance of genomic stability via homologous recombination repair. PALB2, the partner and localizer of BRCA2, binds directly to BRCA1, and serves as the molecular scaffold in the formation of the BRCA1-BRCA2-PALB2 complex.

Subunits (3):
- BRCA1 (BRCA1 DNA repair associated): Breast cancer type 1 susceptibility protein
- BRCA2 (BRCA2 DNA repair associated): Breast cancer type 2 susceptibility protein
- PALB2 (partner and localizer of BRCA2): Partner and localizer of BRCA2

Functions: double-strand break repair via homologous recombination
Disease: BRCA1 mutations identified in cancer patients disrupted the specific interaction between BRCA1 and PALB2.
